Pathway: coenzyme A biosynthesis
Organism: Jannaschia sp. (strain CCS1)

Class: Cofactor biosynthesis

Sub-pathway: CoA from (R)-pantothenate
Step 1 of 5: Type III pantothenate kinase, gene coaX (Jann_1198), UniProt Q28T47, EC 2.7.1.33
  (R)-pantothenate + ATP = (R)-4'-phosphopantothenate + ADP + H(+) [RHEA:16373]
  Cofactors: NH4(+), K(+)
  Location: Cytoplasm
  Function: Catalyzes the phosphorylation of pantothenate (Pan), the first step in CoA biosynthesis.
  Evidence for the pathway: by sequence model
Step 5 of 5: Dephospho-CoA kinase, gene coaE (Jann_0195), UniProt Q28W00, EC 2.7.1.24
  3'-dephospho-CoA + ATP = ADP + CoA + H(+) [RHEA:18245]
  Location: Cytoplasm
  Evidence for the pathway: by sequence model
